Organism: Mus musculus

Receptors in cell-cell communication lists:
Ar (Androgen receptor): listed by CellChatDB v2; Testosterone signalling; non-protein signaling

Ligand: Testosterone (made or released through Hsd17b12)